Ribonucleoside (cpd00676) in ModelSEED biochemistry

formula C5H9O4R, charge 0, mass 134.0; SMILES *[C@@H]1O[C@H](CO)[C@@H](O)[C@H]1O

KEGG C00911

Formed in:
- H2O + 3'-Ribonucleotide <=> Phosphate + Ribonucleoside (rxn02195, EC 3.1.3.31, 3.1.3.6)
- H2O + 5'-Ribonucleotide <=> Phosphate + Ribonucleoside (rxn05050, EC 3.1.3.31, 3.1.3.5)